MNXR195594: thymine transport in/out via proton symport

Reaction: PMF (MNXM01) [side 1] + Thymine (MNXM1369303) [side 1] = PMF (MNXM01) [side 2] + Thymine (MNXM1369303) [side 2]
Mass and charge balanced. Transport between compartments.

The same reaction in each source database:
- ModelSEED rxn05659 (thymine transport in/out via proton symport; THMt6; thymine:proton symport): H+ [outside] + Thymine [outside] = H+ [inside] + Thymine [inside]
